# homeobox protein Meis3
KEGG ortholog K16671
Symbol: MEIS3

[Functional classification]
- KEGG Orthology (KO) > Brite Hierarchies > Protein families: genetic information processing > Transcription factors
- Transcription factors > Eukaryotic type > Helix-turn-helix > Homeo domain only, MEIS

[Genes in model organisms]
- Homo sapiens (human): MEIS3
- Mus musculus (house mouse): Meis3
- Rattus norvegicus (rat): Meis3
- Danio rerio (zebrafish): meis3

[References]
- Moens CB and Selleri L. Hox cofactors in vertebrate development. Dev Biol 291:193-206 (2006) doi:10.1016/j.ydbio.2005.10.032
